EC 1.1.1.328: nicotine blue oxidoreductase (BRENDA)
Reaction: 3,3'-bipyridine-2,2',5,5',6,6'-hexol + NAD(P)+ = (E)-2,2',5,5'-tetrahydroxy-6H,6'H-[3,3'-bipyridinylidene]-6,6'-dione + NAD(P)H + H+
Class: Oxidoreductases > Acting on the CH-OH group of donors > With NAD+ or NADP+ as acceptor
Synonyms: NAD(P)H-nicotine blue oxidoreductase, NAD(P)H-nicotine blue quinone oxidoreductase, nboR
BRENDA pathways: non-pathway related
KEGG pathways: Aminobenzoate degradation; Microbial metabolism in diverse environments
MetaCyc pathways: 4-nitrophenol degradation I; menaquinol-4 biosynthesis II; nicotine degradation I (pyridine pathway)

Mihasan, M.; Chiribau, C.B.; Friedrich, T.; Artenie, V.; Brandsch, R. An NAD(P)H-nicotine blue oxidoreductase is part of the nicotine regulon and may protect Arthrobacter nicotinovorans from oxidative stress during nicotine catabolism (2007), Appl. Environ. Microbiol., 73, 2479-2485.
Organisms: Paenarthrobacter nicotinovorans
Substrates and products: 1,4-benzoquinone + NADPH + H+ -> 1,4-benzoquinol + NADP+; 1,4-naphthoquinone + NADPH + H+ -> 1,4-naphthoquinol + NADP+; 4,4',5,5'-tetrahydroxy-3,3'-diazadiphenoquinone-(2,2') + NADPH + H+ -> ? + NADP+; duroquinone + NADPH + H+ -> duroquinol + NADP+; menadione + NADPH + H+ -> menadiol + NADP+; nicotine blue + NADH + H+ -> nicotine blue leuco form + NAD+ (product: two-electron transfer reaction); nicotine blue + NADPH + H+ -> nicotine blue leuco form + NADP+ (product: two-electron transfer reaction); oxidized 2,6-dichlorophenol-indophenol + NADH + H+ <=> reduced 2,6-dichlorophenol-indophenol + NAD+; oxidized 2,6-dichlorophenol-indophenol + NADPH + H+ -> reduced 2,6-dichlorophenol-indophenol + NADP+
Cofactors: FMN; NADH (NADH is prefered over NADPH); NADPH (70% of the rate with NADH)
KM: 0.0062 mM for 1,4-Naphthoquinone (pH 7.1, temperature not specified in the publication); 0.0088 mM for 1,4-benzoquinone (pH 7.1, temperature not specified in the publication); 0.023 mM for oxidized 2,6-dichlorophenol-indophenol (pH 7.1, temperature not specified in the publication); 0.035 mM for NADH (pH 7.1, temperature not specified in the publication)
Specific activity: 0.004 µmol/min/mg (substrate duraquinone, pH 7.1, temperature not specified in the publication); 0.102 µmol/min/mg (substrate menadione, pH 7.1, temperature not specified in the publication); 0.368 µmol/min/mg (substrate 2,6-dichlorophenol-indophenol, pH 7.1, temperature not specified in the publication); 0.536 µmol/min/mg (substrate 1,4-benzoquinone, pH 7.1, temperature not specified in the publication); 0.733 µmol/min/mg (substrate 1,4-naphthoquinone, pH 7.1, temperature not specified in the publication); 0.893 µmol/min/mg (substrate nicotine blue, pH 7.1, temperature not specified in the publication)
Function: physiological function (enzyme is part of the nicotine catabolic pathway)
Expression: enzyme gene is expressed in a nicotine-dependent manner under the control of the transcriptional activator PmfR
Cloning: expression in Escherichia coli
Names used: NAD(P)H-nicotine blue oxidoreductase; NAD(P)H-nicotine blue quinone oxidoreductase; nboR